# NCOA6 (nuclear receptor coactivator 6)

Organism: Homo sapiens
Source: OmniPath curated transcription factor targets

Targets, with the resources that list them (5):
- GREB1 (growth regulating estrogen receptor binding 1): CollecTRI, SIGNOR; PMID 31744881
- HSF1 (heat shock transcription factor 1): CollecTRI, TRRUST; PMID 14960326
- CYP2C9 (cytochrome P450 family 2 subfamily C member 9): CollecTRI, TRRUST; PMID 21292004
- FOS (Fos proto-oncogene, AP-1 transcription factor subunit): CollecTRI, TRRUST; PMID 19329434
- CYP3A4 (cytochrome P450 family 3 subfamily A member 4): CollecTRI, TRRUST; PMID 21292004
